Regulator: PPP2CA
Type: protein
Organism: Homo sapiens
Identifier: P67775
Protein name: Serine/threonine-protein phosphatase 2A catalytic subunit alpha isoform

Targets:
PPP2CA is a component of PP2CA_R1A_R2A (complex). PMID 23454242
PPP2CA is a component of PP2Ca_R1A_Bd (complex). PMID 23454242
PPP2CA is a component of PP2Ca_R1A_Bd (complex). PMID 23454242
PPP2CA up-regulates the activity of BCL2 by dephosphorylation at Ser87. PMID 15225643
PPP2CA up-regulates the activity of CHEK2 by dephosphorylation at Thr68. PMID 16596250
PPP2CA up-regulates CTNNB1 by dephosphorylation. PMID 19061640
PPP2CA up-regulates the activity of DDHD1 by dephosphorylation at Ser711. PMID 11328814
PPP2CA up-regulates EEF2 by dephosphorylation at Thr57, Thr59; target modified by phosphorylation:Thr57. PMID 8386634
PPP2CA up-regulates the activity of FCAR by dephosphorylation at Ser284. PMID 30766540
PPP2CA up-regulates FOXO (protein family) by dephosphorylation at Ser253, Thr32. PMID 18593906, PMID 20110348
PPP2CA up-regulates FOXO3 by dephosphorylation at Ser253, Thr32. PMID 20110348
PPP2CA up-regulates the activity of FOXO3 by dephosphorylation at Thr32. PMID 20110348
PPP2CA up-regulates HDAC4 by dephosphorylation at Ser298. PMID 18045992
PPP2CA up-regulates the activity of HDAC7 by dephosphorylation at Ser358, Ser155, Ser181, Ser486. PMID 18339811
PPP2CA up-regulates the activity of MDM2 by dephosphorylation at Thr216. PMID 11983168
PPP2CA up-regulates the activity of PREX2 by dephosphorylation at Ser1107. PMID 26438819
PPP2CA stabilizes PTTG1 by dephosphorylation at Ser87, Ser31, Thr66, Ser89. PMID 24781523
PPP2CA up-regulates RAF1 by dephosphorylation. PMID 16239230
PPP2CA up-regulates RB1 by dephosphorylation. PMID 10702384
PPP2CA up-regulates RBL1 by dephosphorylation. PMID 15467457
PPP2CA up-regulates RBL2 by dephosphorylation. PMID 15467457
PPP2CA up-regulates the activity of SP1 by dephosphorylation at Ser59. PMID 24382322
PPP2CA up-regulates TFCP2 by dephosphorylation at Ser291, Ser309. PMID 20682773
PPP2CA up-regulates the activity of TFEB by dephosphorylation at Ser211, Ser114, Ser109, Ser122. PMID 29945972
PPP2CA stabilizes TP53 by dephosphorylation at Thr55. PMID 17245430
PPP2CA down-regulates the activity of AKT (protein family) by dephosphorylation at Ser473, Thr308. PMID 15367694, PMID 18160256
PPP2CA down-regulates AKT (protein family) by dephosphorylation at Thr450. PMID 11839802
PPP2CA down-regulates the activity of AKT1 by dephosphorylation at Ser473, Thr308. PMID 18160256, PMID 15367694
PPP2CA down-regulates AKT1 by dephosphorylation at Thr450. PMID 11839802
PPP2CA down-regulates the activity of AKT2 by dephosphorylation at Thr309, Ser474. PMID 18160256, PMID 15367694
PPP2CA down-regulates the activity of AKT3 by dephosphorylation at Ser472, Thr305. PMID 15367694, PMID 18160256
PPP2CA down-regulates the activity of ATM by dephosphorylation at Ser1981. PMID 15510216
PPP2CA down-regulates the activity of CARD11 by dephosphorylation at Ser644. PMID 21157432
PPP2CA down-regulates the activity of CHEK1 by dephosphorylation at Ser345, Ser317. PMID 17015476
PPP2CA down-regulates CILK1 by dephosphorylation at Tyr159, Thr157. PMID 15988018
PPP2CA down-regulates the activity of DCK by dephosphorylation at Ser74. PMID 24462681
PPP2CA down-regulates EIF4E by dephosphorylation at Ser209. PMID 20927323
PPP2CA down-regulates the activity of ELF1 by dephosphorylation at Thr231. PMID 18714041
PPP2CA down-regulates ERK1/2 (protein family) by dephosphorylation. PMID 12840032
PPP2CA down-regulates Gbeta (protein family) by dephosphorylation. PMID 12840032
PPP2CA down-regulates the activity of HDAC2 by dephosphorylation at Ser394. PMID 30050113
PPP2CA down-regulates the activity of IRF3 by dephosphorylation. PMID 24726876
PPP2CA down-regulates MAP2K1 by dephosphorylation. PMID 20626350
PPP2CA down-regulates MAP2K2 by dephosphorylation. PMID 20626350
PPP2CA down-regulates MAP3K3 by dephosphorylation at Thr516, Ser520, Ser526. PMID 20448038
PPP2CA down-regulates MAP3K7 by dephosphorylation at Thr187. PMID 17079228
PPP2CA down-regulates the activity of MAPK1 by dephosphorylation at Thr185. PMID 7780739, PMID 12840032
PPP2CA down-regulates MAPK1 by dephosphorylation at Thr185; target modified by phosphorylation:Thr185. PMID 16456541, PMID 20626350
PPP2CA down-regulates MAPK15 by dephosphorylation at Thr175. PMID 16336213
PPP2CA down-regulates MAPK3 by dephosphorylation at Thr202; target modified by phosphorylation:Thr202. PMID 16456541, PMID 12840032
PPP2CA down-regulates MEK1/2 (protein family) by dephosphorylation. PMID 20626350
PPP2CA down-regulates MKNK1 by dephosphorylation at Thr250, Thr255. PMID 20927323
PPP2CA down-regulates NfKb-p65/p50 (complex) by dephosphorylation. PMID 11591705
PPP2CA down-regulates the activity of PAK1 by dephosphorylation at Ser199, Ser57, Thr423. PMID 18586681
PPP2CA down-regulates the activity of PRKCB by dephosphorylation at Thr641, Ser660. PMID 8749392, PMID 15880462
PPP2CA down-regulates the activity of PRKCB by dephosphorylation at Thr500. PMID 8749392
PPP2CA down-regulates the activity of PRKCD by dephosphorylation at Thr507, Ser645, Ser664. PMID 11959144
PPP2CA down-regulates RACGAP1 by dephosphorylation at Ser387, Thr588. PMID 18201571
PPP2CA down-regulates RELA by dephosphorylation; target in NfKb-p65/p50. PMID 11591705
PPP2CA down-regulates RPS3 by dephosphorylation at Ser6. PMID 15950189
PPP2CA down-regulates RPS6KB1 by dephosphorylation. PMID 2826472
PPP2CA down-regulates SMAD3 by dephosphorylation. PMID 20704570, PMID 19951945
PPP2CA down-regulates the activity of SNCA by dephosphorylation at Ser129. PMID 21562258
PPP2CA down-regulates the activity of SRC by dephosphorylation at Ser12. PMID 18069897
PPP2CA down-regulates STK3 by dephosphorylation at Thr180. PMID 23431053
PPP2CA down-regulates STK3/4 (protein family) by dephosphorylation. PMID 23431053
PPP2CA down-regulates STK4 by dephosphorylation at Thr183. PMID 23431053
PPP2CA down-regulates TNNI3 by dephosphorylation at Ser23, Ser24. PMID 15769444
PPP2CA down-regulates the activity of TP53 by dephosphorylation at Ser37. PMID 14712210
PPP2CA down-regulates the activity of TRAF2 by dephosphorylation at Thr117. PMID 17188031
PPP2CA down-regulates the activity of TRPM8 by dephosphorylation at Ser9, Thr17. PMID 20110357
PPP2CA acts, with unknown effect, on DDHD1 by dephosphorylation at Ser727. PMID 11328814
PPP2CA acts, with unknown effect, on KRT8 by dephosphorylation at Ser432. PMID 16554440
PPP2CA acts, with unknown effect, on PPP1R1A by dephosphorylation at Ser67. PMID 11278334
PPP2CA down-regulates the activity of DOCK6 by phosphorylation at Ser1194. PMID 23462102